Pathway figure: Canonical Wnt/Beta-Catenin pathway disruption by CMS and restoration by vitamin D3
Paper: Interplay of Vitamin D3, Wnt/β-Catenin Pathway, and Oxidative DNA Injury in CMS-Induced Depression Model. May M. Alrashed, et al. Biomedicines. 2026 May;14(5). PMC13205061, F4
Text mining of the figure suggests these Homo sapiens genes: AXIN2, CTNNB1, BDNF

Caption: Schematic representation of Canonical Wnt/β-Catenin pathway disruption by CMS and restoration by vitamin D3. The schematic illustrates how chronic stress disrupts Wnt/β-catenin signaling and how vitamin D3 effectively restores its function. Under normal conditions, Wnt1 binds to its receptors and suppresses the GSK-3β/Axin2 destruction complex, allowing β-catenin to accumulate, enter the nucleus, and activate genes that maintain BDNF expression and antioxidant protection. In contrast, CMS imposes a profound inhibitory shift: Wnt1 and Axin2 are downregulated, GSK-3β activity increases, β-catenin is rapidly degraded, and downstream neuroprotective targets, including BDNF, are markedly suppressed, alongside heightened oxidative stress. Vitamin D3 treatment reverses this pattern by enhancing Wnt1, β-catenin, and Axin2 levels, suppressing GSK-3β, restoring or ↑ increasing BDNF, and ↓ reducing oxidative stress. Together, these changes highlight vitamin D3’s capacity to reinstate Wnt pathway integrity and reinforce neuroprotective resilience under chronic stress
